Equation: (2E,5S,6E,8E,10E)-1-aminododeca-2,6,8,10-tetraen-5-ol + pyruvate = (2E,5S,6E,8E,10E)-5-hydroxydodeca-2,6,8,10-tetraenal + L-alanine
Left side:
- (2E,5S,6E,8E,10E)-1-aminododeca-2,6,8,10-tetraen-5-ol [(2E,5S,6E,8E,10E)-1-ammoniododeca-2,6,8,10-tetraen-5-ol]: CHEBI:142545; formula C12H20NO, charge 1; SMILES C/C=C/C=C/C=C/[C@@H](O)C/C=C/C[NH3+]
- pyruvate: CHEBI:15361; formula C3H3O3, charge -1; SMILES CC(=O)C(=O)[O-]
Right side:
- (2E,5S,6E,8E,10E)-5-hydroxydodeca-2,6,8,10-tetraenal: CHEBI:141054; formula C12H16O2, charge 0; SMILES C/C=C/C=C/C=C/[C@@H](O)C/C=C/C=O
- L-alanine [L-alanine zwitterion]: CHEBI:57972; formula C3H7NO2, charge 0; SMILES C[C@H]([NH3+])C(=O)[O-]
Reaction SMILES (left to right): C/C=C/C=C/C=C/[C@@H](O)C/C=C/C[NH3+].CC(=O)C(=O)[O-]>>C/C=C/C=C/C=C/[C@@H](O)C/C=C/C=O.C[C@H]([NH3+])C(=O)[O-]
Status: approved, chemically balanced.

Literature: PMID:28451186, PMID:17009021

Enzyme classification: EC 2.6.1.115, 5-hydroxydodecatetraenal 1-aminotransferase
Cross-references: MetaCyc RXN-18638
Rhea entry RHEA:24024.
